chlorpyrifos-methyl
Homo sapiens, Comparative Toxicogenomics Database, MeSH C007031

Chlorpyrifos-methyl affects the activity of protein:
- ABCB1 (PMID 21783720)

Chlorpyrifos-methyl binds to protein:
- AR (PMID 23436777)

Chlorpyrifos-methyl results in increased activity of protein:
- NR1I3 (PMID 28927721)

Chlorpyrifos-methyl metabolite affects the activity of protein:
- TP53 (PMID 35435491)

Interactions in context:
- chlorpyrifos-methyl affects the reaction [ABCB1 protein results in increased transport of calcein AM] (PMID 21783720)
- chlorpyrifos-methyl binds to and results in increased activity of AHR protein (PMID 23436777)
- chlorpyrifos-methyl binds to and results in increased activity of AR protein (PMID 33049310)
- chlorpyrifos-methyl binds to and results in increased activity of ESR1 protein (PMID 33049310)
- chlorpyrifos-methyl binds to and results in increased activity of ESR2 protein (PMID 33049310)
- chlorpyrifos-methyl binds to and results in increased activity of NR1I2 protein (PMID 33049310)
- chlorpyrifos-methyl binds to and results in increased activity of PPARG protein (PMID 33049310)
- chlorpyrifos-methyl inhibits the reaction [SLC22A6 protein results in increased uptake of p-Aminohippuric Acid] (PMID 21561794)
- chlorpyrifos-methyl binds to and results in decreased activity of THRA protein (PMID 33049310)

Effects on cell and tissue processes:
- chlorpyrifos-methyl results in decreased cell population proliferation, in Prostate, Cell Line, Tumor (PMID 23436777)
- chlorpyrifos-methyl results in decreased cell population proliferation, in MCF-7 Cells (PMID 23436777)
- chlorpyrifos-methyl results in decreased cell population proliferation, in Breast, Cell Line, Tumor (PMID 23436777)
- chlorpyrifos-methyl results in increased positive regulation of cell death, in Trophoblasts, Cells, Cultured (PMID 40434365)
